HPr
Lactococcus lactis subsp. lactis, iPTMnet

Note: the organism is that of the substrates

Substrates (phosphorylation sites) (1):
- lacF: H78 (UniProt); PMID 9261069
